Curated chemical-gene interactions, Comparative Toxicogenomics Database
Organism: Culex pipiens

Interactions in context:
- ACHE protein affects the susceptibility to the compound (PMID 12884618, 19830865)
- ALPHA-EST2 gene affects the susceptibility to the compound (PMID 19496425)
- ALPHA-EST2 mRNA affects the susceptibility to the compound (PMID 19496425)
- BE2 gene affects the susceptibility to the compound (PMID 19496425)

Compound: Dichlorvos (MeSH D004006)
